PNRC2: pathway-derived functional interactions
Reactome functional interaction network. Organism: Homo sapiens.

- PNRC2 is functionally linked, without direction, to [shared input] CASC3, DCP1A, EIF4A3, EIF4G1, ETF1, FAU, GSPT1, GSPT2, MAGOH, MAGOHB, NCBP1, NCBP2, PABPC1, PPP2CA, PPP2R1A, PPP2R2A, RBM8A, RNPS1, RPL10, RPL10A, RPL11, RPL12, RPL13, RPL13A, RPL14, RPL15, RPL17, RPL18, RPL18A, RPL19, RPL21, RPL22, RPL23, RPL23A, RPL24, RPL26, RPL27, RPL27A, RPL28, RPL29, RPL3, RPL30, RPL31, RPL32, RPL34, RPL35, RPL35A, RPL36, RPL36A, RPL37, RPL37A, RPL38, RPL39, RPL4, RPL41, RPL5, RPL6, RPL7, RPL7A, RPL8, RPL9, RPLP0, RPLP1, RPLP2, RPS10, RPS11, RPS12, RPS13, RPS14, RPS15, RPS15A, RPS16, RPS17, RPS18, RPS19, RPS2, RPS20, RPS21, RPS23, RPS24, RPS25, RPS26, RPS27, RPS27A, RPS28, RPS29, RPS3, RPS3A, RPS4X, RPS4Y1, RPS5, RPS6, RPS7, RPS8, RPS9, RPSA, SMG1, SMG5, SMG6, SMG7, SMG8, SMG9, UBA52, UPF1, UPF2, UPF3A, UPF3B.